Pathway: pyridoxal 5'-phosphate salvage
Organism: Leptospira borgpetersenii serovar Hardjo-bovis (strain L550)

Class: Cofactor metabolism

Sub-pathway: pyridoxal 5'-phosphate from pyridoxamine 5'-phosphate
Step 1 of 1: Pyridoxine/pyridoxamine 5'-phosphate oxidase, gene pdxH (LBL_2135), UniProt Q04ZE7, EC 1.4.3.5
  pyridoxamine 5'-phosphate + O2 + H2O = pyridoxal 5'-phosphate + H2O2 + NH4(+) [RHEA:15817]
  pyridoxine 5'-phosphate + O2 = pyridoxal 5'-phosphate + H2O2 [RHEA:15149]
  Cofactors: FMN
  Function: Catalyzes the oxidation of either pyridoxine 5'-phosphate (PNP) or pyridoxamine 5'-phosphate (PMP) into pyridoxal 5'-phosphate (PLP).
  Evidence for the pathway: by sequence model

Sub-pathway: pyridoxal 5'-phosphate from pyridoxine 5'-phosphate
Step 1 of 1: Pyridoxine/pyridoxamine 5'-phosphate oxidase, gene pdxH (LBL_2135), UniProt Q04ZE7, EC 1.4.3.5
  pyridoxamine 5'-phosphate + O2 + H2O = pyridoxal 5'-phosphate + H2O2 + NH4(+) [RHEA:15817]
  pyridoxine 5'-phosphate + O2 = pyridoxal 5'-phosphate + H2O2 [RHEA:15149]
  Cofactors: FMN
  Evidence for the pathway: by sequence model
